Causal activity model. Organism: Homo sapiens.

1. chemokine activity, enabled by CCL17 [PMID 9743322]
   input: CCR4 [PMID 9169480]
   occurs in: extracellular region [PMID 27525438]
   part of: cell chemotaxis [PMID 9743322]
   directly positively regulates (+) step 2 (CCR4 C-C chemokine receptor activity) [PMID 9743322]

2. C-C chemokine receptor activity, enabled by CCR4 [PMID 9169480]
   input: ARRB2 [PMID 33921794]
   occurs in: plasma membrane (part of T cell) [PMID 7642634]
   part of: cell chemotaxis [PMID 7642634]
   directly positively regulates (+) step 3 (ARRB2 molecular adaptor activity) [PMID 9169480]

3. molecular adaptor activity, enabled by ARRB2 [PMID 22810587]
   occurs in: cytoplasm [PMID 15611106]
   part of: cell chemotaxis [PMID 15635042]

Gene products: ARRB2, CCL17, CCR4

Model: CCL17-CCR4 mediated recruitment of ARRB2 in T-cell chemotaxis (Human)